Benzo(a)pyrene (part 18 of 18)
Mus musculus, Comparative Toxicogenomics Database, MeSH D001564

- [[Benzo(a)pyrene co-treated with 4-(N-methyl-N-nitrosamino)-1-(3-pyridyl)-1-butanone] affects metabolic process] which affects the abundance of Progesterone, in Feces (PMID 33939976)
- [[Benzo(a)pyrene co-treated with 4-(N-methyl-N-nitrosamino)-1-(3-pyridyl)-1-butanone] affects metabolic process] which affects the abundance of Pyridoxamine, in Feces (PMID 33939976)
- [[Benzo(a)pyrene co-treated with 4-(N-methyl-N-nitrosamino)-1-(3-pyridyl)-1-butanone] affects metabolic process] which affects the abundance of Retinaldehyde, in Feces (PMID 33939976)
- [[Benzo(a)pyrene co-treated with 4-(N-methyl-N-nitrosamino)-1-(3-pyridyl)-1-butanone] affects metabolic process] which affects the abundance of S-Adenosylmethionine, in Feces (PMID 33939976)
- [[Benzo(a)pyrene co-treated with 4-(N-methyl-N-nitrosamino)-1-(3-pyridyl)-1-butanone] affects metabolic process] which affects the abundance of safingol, in Feces (PMID 33939976)
- [[Benzo(a)pyrene co-treated with 4-(N-methyl-N-nitrosamino)-1-(3-pyridyl)-1-butanone] affects metabolic process] which affects the abundance of Sphingosine, in Feces (PMID 33939976)
- [[Benzo(a)pyrene co-treated with 4-(N-methyl-N-nitrosamino)-1-(3-pyridyl)-1-butanone] affects metabolic process] which affects the abundance of Taurocholic Acid, in Feces (PMID 33939976)
- [[Benzo(a)pyrene co-treated with 4-(N-methyl-N-nitrosamino)-1-(3-pyridyl)-1-butanone] affects metabolic process] which affects the abundance of Urobilinogen, in Feces (PMID 33939976)
- [[Benzo(a)pyrene co-treated with 4-(N-methyl-N-nitrosamino)-1-(3-pyridyl)-1-butanone] affects metabolic process] which affects the abundance of xanthosine, in Feces (PMID 33939976)
- Benzo(a)pyrene results in decreased mitochondrial electron transport, cytochrome c to oxygen, in Pancreas, Mitochondria (PMID 30165701)
- CYP1A1 affects the reaction [Benzo(a)pyrene results in decreased mitochondrial electron transport, cytochrome c to oxygen], in Pancreas, Mitochondria (PMID 30165701)
- CYP1B1 affects the reaction [Benzo(a)pyrene results in decreased mitochondrial electron transport, cytochrome c to oxygen], in Pancreas, Mitochondria (PMID 30165701)
- Resveratrol inhibits the reaction [Benzo(a)pyrene results in decreased mitochondrial electron transport, cytochrome c to oxygen], in Pancreas, Mitochondria (PMID 30165701)
- Benzo(a)pyrene affects mitotic cell cycle process, in Embryo, Mammalian, Stem Cells, Cells, Cultured (PMID 35678645)
- Benzo(a)pyrene affects mitotic cell cycle process, in Endometrium, Stromal Cells, Cells, Cultured (PMID 39454710)
- [Benzo(a)pyrene affects mitotic cell cycle process] which affects mitotic cytokinesis, in Endometrium, Stromal Cells, Cells, Cultured (PMID 39454710)
- [Benzo(a)pyrene affects mitotic cell cycle process] which results in increased mitotic G2 phase, in Embryo, Mammalian, Stem Cells, Cells, Cultured (PMID 35678645)
- Benzo(a)pyrene results in decreased myotube cell development, in Myoblasts, Cell Line (PMID 35567930)
- [Benzo(a)pyrene results in decreased myotube cell development] which affects the expression of MYH3 protein, in Myoblasts, Cell Line (PMID 35567930)
- [Benzo(a)pyrene results in decreased myotube cell development] which affects the expression of MYOG protein, in Myoblasts, Cell Line (PMID 35567930)
- Benzo(a)pyrene results in increased NADPH-hemoprotein reductase activity, in Microsomes, Liver (PMID 34472326)
- Acetylcysteine inhibits the reaction [Benzo(a)pyrene results in increased necroptotic process], in Osteocytes, Cell Line (PMID 35777681)
- Benzo(a)pyrene results in increased necroptotic process, in Osteocytes, Cell Line (PMID 35777681)
- necrostatin-1 inhibits the reaction [Benzo(a)pyrene results in increased necroptotic process], in Osteocytes, Cell Line (PMID 35777681)
- Aspirin inhibits the reaction [Benzo(a)pyrene results in increased necrotic cell death], in Cerebral Cortex, Neurons (PMID 37364758)
- Benzo(a)pyrene results in increased necrotic cell death, in Pulmonary Alveoli, Epithelium (PMID 29019276)
- Benzo(a)pyrene results in increased necrotic cell death, in Cerebral Cortex, Neurons (PMID 37364758)
- carvacrol inhibits the reaction [Benzo(a)pyrene results in increased necrotic cell death], in Pulmonary Alveoli, Epithelium (PMID 29019276)
- Benzo(a)pyrene results in increased negative regulation of cell maturation, in Dendritic Cells (PMID 34437932)
- Benzo(a)pyrene results in increased negative regulation of cell maturation, in CD8-Positive T-Lymphocytes (PMID 34437932)
- Cancer Vaccines inhibits the reaction [Benzo(a)pyrene results in increased negative regulation of cell maturation], in Dendritic Cells (PMID 34437932)
- Cancer Vaccines inhibits the reaction [Benzo(a)pyrene results in increased negative regulation of cell maturation], in CD8-Positive T-Lymphocytes (PMID 34437932)
- Cisplatin inhibits the reaction [Benzo(a)pyrene results in increased negative regulation of cell maturation], in Dendritic Cells (PMID 34437932)
- Cisplatin inhibits the reaction [Benzo(a)pyrene results in increased negative regulation of cell maturation], in CD8-Positive T-Lymphocytes (PMID 34437932)
- Aspirin inhibits the reaction [Benzo(a)pyrene results in increased negative regulation of cell population proliferation], in Hippocampus, Neurons, Cell Line, Transformed (PMID 34979192)
- Benzo(a)pyrene results in increased negative regulation of cell population proliferation, in Embryo, Mammalian, Fibroblasts, Cells, Cultured (PMID 30385349)
- Benzo(a)pyrene results in increased negative regulation of cell population proliferation, in Hippocampus, Neurons, Cell Line, Transformed (PMID 34979192)
- EIF2S1 protein mutant form promotes the reaction [Benzo(a)pyrene results in increased negative regulation of cell population proliferation], in Embryo, Mammalian, Fibroblasts, Cells, Cultured (PMID 30385349)
- Benzo(a)pyrene results in increased negative regulation of cytochrome-c oxidase activity, in Pancreas, Mitochondria (PMID 30165701)
- Resveratrol inhibits the reaction [Benzo(a)pyrene results in increased negative regulation of cytochrome-c oxidase activity], in Pancreas, Mitochondria (PMID 30165701)
- Benzo(a)pyrene results in increased negative regulation of hematopoietic stem cell proliferation, in Lymphoid Progenitor Cells (PMID 32553695)
- CYP1B1 protein promotes the reaction [Benzo(a)pyrene results in increased negative regulation of hematopoietic stem cell proliferation], in Lymphoid Progenitor Cells (PMID 32553695)
- Aspirin inhibits the reaction [Benzo(a)pyrene results in increased negative regulation of locomotion involved in locomotory behavior] (PMID 34979192)
- Benzo(a)pyrene results in increased negative regulation of locomotion involved in locomotory behavior (PMID 34979192)
- Benzo(a)pyrene results in increased negative regulation of mitotic cell cycle, in Liver, Cell Line, Tumor (PMID 27286660)
- Aspirin inhibits the reaction [Benzo(a)pyrene results in increased negative regulation of multicellular organism growth], in Body Regions (PMID 34979192)
- Benzo(a)pyrene results in increased negative regulation of multicellular organism growth, in Body Regions (PMID 34979192)
- Benzo(a)pyrene results in increased negative regulation of myoblast differentiation, in Myoblasts, Cell Line (PMID 35427736)
- MAPK14 protein inhibits the reaction [Benzo(a)pyrene results in increased negative regulation of myoblast differentiation], in Myoblasts, Cell Line (PMID 35427736)
- [Phytol co-treated with Benzo(a)pyrene] results in increased negative regulation of phosphatase activity, in Serum (PMID 30520250)
- [Benzo(a)pyrene results in decreased expression of TERT protein] which results in increased negative regulation of telomere maintenance, in Testis (PMID 37579952)
- Benzo(a)pyrene results in increased negative regulation of telomere maintenance, in Testis, Spermatozoa (PMID 37579952)
- cycloastragenol inhibits the reaction [Benzo(a)pyrene results in increased negative regulation of telomere maintenance], in Testis, Spermatozoa (PMID 37579952)
- 6-isopropoxy-9-oxoxanthene-2-carboxylic acid inhibits the reaction [Benzo(a)pyrene results in increased neuron apoptotic process], in Cerebral Cortex, Neurons (PMID 32115946)
- AH 23848 inhibits the reaction [Benzo(a)pyrene results in increased neuron apoptotic process], in Cerebral Cortex, Neurons (PMID 32115946)
- Benzo(a)pyrene results in increased neuron apoptotic process, in Cerebral Cortex, Neurons (PMID 32115946)
- N-(2-(4-bromocinnamylamino)ethyl)-5-isoquinolinesulfonamide inhibits the reaction [Benzo(a)pyrene results in increased neuron apoptotic process], in Cerebral Cortex, Neurons (PMID 32115946)
- N-(2-cyclohexyloxy-4-nitrophenyl)methanesulfonamide inhibits the reaction [Benzo(a)pyrene results in increased neuron apoptotic process], in Cerebral Cortex, Neurons (PMID 32115946)
- Aspirin inhibits the reaction [Benzo(a)pyrene results in decreased neuron projection], in Hippocampus, Neurons, Cell Line, Transformed (PMID 37364758)
- Benzo(a)pyrene results in decreased neuron projection, in Hippocampus, Neurons, Cell Line, Transformed (PMID 37364758)
- Benzo(a)pyrene results in increased nitric oxide biosynthetic process, in Colon (PMID 31004597)
- gingerol inhibits the reaction [Benzo(a)pyrene results in increased nitric oxide biosynthetic process], in Colon (PMID 31004597)
- Benzo(a)pyrene results in decreased ovarian follicle development, in Embryo, Mammalian, Ovary (PMID 35993611)
- Benzo(a)pyrene results in increased oxygen binding, in Lung (PMID 25632966)
- [Curcumin co-treated with Resveratrol] inhibits the reaction [Benzo(a)pyrene results in increased oxygen binding], in Lung (PMID 25632966)
- Aspirin inhibits the reaction [Benzo(a)pyrene results in increased positive regulation of apoptotic process], in Hippocampus (PMID 34979192)
- Aspirin inhibits the reaction [Benzo(a)pyrene results in increased positive regulation of apoptotic process], in Hippocampus, Neurons, Cell Line, Transformed (PMID 34979192)
- Benzo(a)pyrene results in increased positive regulation of apoptotic process, in Lung (PMID 28032951, 30520250)
- Benzo(a)pyrene results in increased positive regulation of apoptotic process, in Embryo, Mammalian, Fibroblasts, Cells, Cultured (PMID 30385349)
- Benzo(a)pyrene results in increased positive regulation of apoptotic process, in Hippocampus (PMID 34979192)
- Benzo(a)pyrene results in increased positive regulation of apoptotic process, in Hippocampus, Neurons, Cell Line, Transformed (PMID 34979192)
- Benzo(a)pyrene results in increased positive regulation of apoptotic process, in Testis, Seminiferous Tubules (PMID 37579952)
- cycloastragenol inhibits the reaction [Benzo(a)pyrene results in increased positive regulation of apoptotic process], in Testis, Seminiferous Tubules (PMID 37579952)
- EIF2S1 protein mutant form promotes the reaction [Benzo(a)pyrene results in increased positive regulation of apoptotic process], in Embryo, Mammalian, Fibroblasts, Cells, Cultured (PMID 30385349)
- Phytol inhibits the reaction [Benzo(a)pyrene results in increased positive regulation of apoptotic process], in Lung (PMID 30520250)
- Plant Extracts inhibits the reaction [Benzo(a)pyrene results in increased positive regulation of apoptotic process], in Lung (PMID 28032951)
- [Benzo(a)pyrene results in decreased expression of TERT protein] which results in increased positive regulation of autophagosome assembly, in Testis (PMID 37579952)
- Benzo(a)pyrene results in increased positive regulation of autophagosome assembly, in Testis (PMID 37579952)
- [chromium hexavalent ion co-treated with Benzo(a)pyrene] results in increased positive regulation of cell population proliferation, in Gastrointestinal Tract (PMID 25820237)
- Benzo(a)pyrene results in increased positive regulation of cellular response to oxidative stress, in Embryo, Mammalian, Ovary, Oocytes (PMID 35993611)
- Aspirin inhibits the reaction [Benzo(a)pyrene results in increased positive regulation of cytolysis], in Hippocampus (PMID 34979192)
- Aspirin inhibits the reaction [Benzo(a)pyrene results in increased positive regulation of cytolysis], in Hippocampus, Neurons, Cell Line, Transformed (PMID 34979192)
- Benzo(a)pyrene results in increased positive regulation of cytolysis, in Hippocampus (PMID 34979192)
- Benzo(a)pyrene results in increased positive regulation of cytolysis, in Hippocampus, Neurons, Cell Line, Transformed (PMID 34979192)
- [Ovalbumin co-treated with Benzo(a)pyrene] results in increased positive regulation of eosinophil extravasation, in Jejunum (PMID 37267060)
- Benzo(a)pyrene results in increased positive regulation of extrathymic T cell differentiation, in Spleen, CD4-Positive T-Lymphocytes (PMID 30664314)
- Benzo(a)pyrene results in increased positive regulation of extrathymic T cell differentiation, in Spleen, CD8-Positive T-Lymphocytes (PMID 30664314)
- Benzo(a)pyrene results in decreased positive regulation of glutathione peroxidase activity, in Lung (PMID 28032951)
- Benzo(a)pyrene results in increased positive regulation of glutathione peroxidase activity, in Lung (PMID 30520250)
- Phytol inhibits the reaction [Benzo(a)pyrene results in increased positive regulation of glutathione peroxidase activity], in Lung (PMID 30520250)
- Plant Extracts inhibits the reaction [Benzo(a)pyrene results in decreased positive regulation of glutathione peroxidase activity], in Lung (PMID 28032951)
- Benzo(a)pyrene results in increased positive regulation of microglial cell activation, in Substantia Nigra (PMID 34332006)
- Benzo(a)pyrene promotes the reaction [SNCA protein mutant form results in increased positive regulation of neuron death], in Substantia Nigra, Dopaminergic Neurons (PMID 34332006)
- Benzo(a)pyrene results in increased positive regulation of neuron death, in Substantia Nigra, Dopaminergic Neurons (PMID 34332006)
- [Ovalbumin co-treated with Benzo(a)pyrene] results in increased positive regulation of neutrophil extravasation, in Jejunum (PMID 37267060)
- Benzo(a)pyrene results in increased positive regulation of protein catabolic process, in Myoblasts, Cell Line (PMID 35427736)
- benzyloxycarbonylleucyl-leucyl-leucine aldehyde inhibits the reaction [Benzo(a)pyrene results in increased positive regulation of protein catabolic process], in Myoblasts, Cell Line (PMID 35427736)
- Benzo(a)pyrene promotes the reaction [SNCA protein mutant form results in increased positive regulation of protein homooligomerization], in Substantia Nigra (PMID 34332006)
- Benzo(a)pyrene promotes the reaction [[SNCA protein mutant form results in increased positive regulation of protein homooligomerization] which affects the localization of SNCA protein], in Substantia Nigra (PMID 34332006)
- Benzo(a)pyrene results in increased positive regulation of release of cytochrome c from mitochondria, in Embryo, Mammalian, Ovary, Oocytes, Mitochondria (PMID 35993611)
- Benzo(a)pyrene results in increased positive regulation of stem cell proliferation, in Neoplastic Stem Cells (PMID 34437932)
- Cancer Vaccines inhibits the reaction [Benzo(a)pyrene results in increased positive regulation of stem cell proliferation], in Neoplastic Stem Cells (PMID 34437932)
- Cisplatin inhibits the reaction [Benzo(a)pyrene results in increased positive regulation of stem cell proliferation], in Neoplastic Stem Cells (PMID 34437932)
- Benzo(a)pyrene results in increased positive regulation of superoxide anion generation, in Embryo, Mammalian, Ovary, Oocytes (PMID 35993611)
- Benzo(a)pyrene results in decreased positive regulation of superoxide dismutase activity, in Lung (PMID 28032951)
- Benzo(a)pyrene results in increased positive regulation of superoxide dismutase activity, in Lung (PMID 30520250)
- Phytol inhibits the reaction [Benzo(a)pyrene results in increased positive regulation of superoxide dismutase activity], in Lung (PMID 30520250)
- Plant Extracts inhibits the reaction [Benzo(a)pyrene results in decreased positive regulation of superoxide dismutase activity], in Lung (PMID 28032951)
- Benzo(a)pyrene results in increased positive regulation of transferase activity, in Lung (PMID 30520250)
- Phytol inhibits the reaction [Benzo(a)pyrene results in increased positive regulation of transferase activity], in Lung (PMID 30520250)
- [Aminophylline co-treated with Photosensitizing Agents] promotes the reaction [Benzo(a)pyrene results in increased protein oxidation], in Lung (PMID 30776357)
- Benzo(a)pyrene results in increased protein oxidation, in Liver (PMID 25374376)
- Benzo(a)pyrene results in increased protein oxidation, in Lung (PMID 30520250, 30776357)
- caryophyllene inhibits the reaction [Benzo(a)pyrene results in increased protein oxidation], in Liver (PMID 25374376)
- Phytol inhibits the reaction [Benzo(a)pyrene results in increased protein oxidation], in Lung (PMID 30520250)
- Benzo(a)pyrene results in increased reactive oxygen species biosynthetic process, in Fibroblasts, Cell Line, Transformed (PMID 28533128)
- Berberine inhibits the reaction [Benzo(a)pyrene results in increased reactive oxygen species biosynthetic process], in Fibroblasts, Cell Line, Transformed (PMID 28533128)
- Catechin inhibits the reaction [Benzo(a)pyrene results in increased reactive oxygen species biosynthetic process], in Fibroblasts, Cell Line, Transformed (PMID 28533128)
- cyanidin 3-O-glucopyranoside inhibits the reaction [Benzo(a)pyrene results in increased reactive oxygen species biosynthetic process], in Fibroblasts, Cell Line, Transformed (PMID 28533128)
- cyanidin inhibits the reaction [Benzo(a)pyrene results in increased reactive oxygen species biosynthetic process], in Fibroblasts, Cell Line, Transformed (PMID 28533128)
- Quercetin inhibits the reaction [Benzo(a)pyrene results in increased reactive oxygen species biosynthetic process], in Fibroblasts, Cell Line, Transformed (PMID 28533128)
- Resveratrol inhibits the reaction [Benzo(a)pyrene results in increased reactive oxygen species biosynthetic process], in Fibroblasts, Cell Line, Transformed (PMID 28533128)
- Acetylcysteine inhibits the reaction [[Benzo(a)pyrene results in increased reactive oxygen species metabolic process] which results in increased abundance of Reactive Oxygen Species], in Myoblasts, Cell Line, Intracellular Space (PMID 35567930)
- Acetylcysteine inhibits the reaction [[Benzo(a)pyrene results in increased reactive oxygen species metabolic process] which results in increased abundance of Reactive Oxygen Species], in Myoblasts, Cell Line, Mitochondria (PMID 35567930)
- Benzo(a)pyrene affects reactive oxygen species metabolic process, in Skin, Cell Line, Tumor (PMID 34856342)
- Benzo(a)pyrene affects reactive oxygen species metabolic process, in Osteocytes, Cell Line, Intracellular Space (PMID 35777681)
- Benzo(a)pyrene affects reactive oxygen species metabolic process, in Osteocytes, Cell Line, Mitochondria (PMID 35777681)
- [Benzo(a)pyrene affects reactive oxygen species metabolic process] which results in increased abundance of Reactive Oxygen Species, in Skin, Cell Line, Tumor (PMID 34856342)
- [Benzo(a)pyrene affects reactive oxygen species metabolic process] which results in increased abundance of Reactive Oxygen Species, in Osteocytes, Cell Line, Intracellular Space (PMID 35777681)
- [Benzo(a)pyrene affects reactive oxygen species metabolic process] which results in increased abundance of Reactive Oxygen Species, in Osteocytes, Cell Line, Mitochondria (PMID 35777681)
- Benzo(a)pyrene inhibits the reaction [[Acetylcysteine affects reactive oxygen species metabolic process] which results in decreased abundance of Reactive Oxygen Species], in Skin, Cell Line, Tumor (PMID 34856342)
- Benzo(a)pyrene inhibits the reaction [[diphenyleneiodonium affects reactive oxygen species metabolic process] which results in decreased abundance of Reactive Oxygen Species], in Skin, Cell Line, Tumor (PMID 34856342)
- Benzo(a)pyrene results in increased reactive oxygen species metabolic process, in Mammary Glands, Animal, Cell Line, Tumor (PMID 25724548)
- Benzo(a)pyrene results in increased reactive oxygen species metabolic process, in Myoblasts, Cell Line (PMID 35567930)
- Benzo(a)pyrene results in increased reactive oxygen species metabolic process, in Liver (PMID 39111554)
- [Benzo(a)pyrene results in increased reactive oxygen species metabolic process] which results in increased abundance of Reactive Oxygen Species, in Myoblasts, Cell Line, Intracellular Space (PMID 35567930)
- [Benzo(a)pyrene results in increased reactive oxygen species metabolic process] which results in increased abundance of Reactive Oxygen Species, in Myoblasts, Cell Line, Mitochondria (PMID 35567930)
- [Benzo(a)pyrene results in increased reactive oxygen species metabolic process] which results in increased abundance of Reactive Oxygen Species, in Liver (PMID 39111554)
- Benzo(a)pyrene affects regulation of cell population proliferation, in Spleen, Lymphocytes (PMID 30664314)
- 4-(5-benzo(1,3)dioxol-5-yl-4-pyridin-2-yl-1H-imidazol-2-yl)benzamide inhibits the reaction [Benzo(a)pyrene affects regulation of cell shape], in Lung, Stem Cells, Cells, Cultured (PMID 33429317)
- Benzo(a)pyrene affects regulation of cell shape, in Lung, Stem Cells, Cells, Cultured (PMID 33429317)
- Benzo(a)pyrene affects regulation of mitochondrial DNA metabolic process, in Liver, Mitochondria, Liver (PMID 29145655)
- Benzo(a)pyrene affects regulation of mitochondrial membrane permeability involved in apoptotic process, in Embryo, Mammalian, Ovary, Oocytes, Mitochondria, Mitochondrial Membranes (PMID 35993611)
- Benzo(a)pyrene affects regulation of mitotic cell cycle, in Lung (PMID 28681665)
- Curcumin inhibits the reaction [Benzo(a)pyrene affects regulation of mitotic cell cycle], in Lung (PMID 28681665)
- [Quercetin co-treated with Curcumin] inhibits the reaction [Benzo(a)pyrene affects regulation of mitotic cell cycle], in Lung (PMID 28681665)
- Quercetin inhibits the reaction [Benzo(a)pyrene affects regulation of mitotic cell cycle], in Lung (PMID 28681665)
- [Benzo(a)pyrene binds to AHR protein] which results in increased response to oxidative stress, in Hepatocytes, Cell Line, Tumor (PMID 15621696)
- Benzo(a)pyrene results in increased response to oxidative stress, in Lung (PMID 15969944)
- Budesonide inhibits the reaction [Benzo(a)pyrene results in increased response to oxidative stress], in Lung (PMID 15969944)
- [Tobacco Smoke Pollution results in increased abundance of Benzo(a)pyrene] which results in increased response to polycyclic arene, in Serum (PMID 27589885)
- Benzo(a)pyrene results in decreased sperm motility, in Testis, Spermatozoa (PMID 37579952)
- cycloastragenol inhibits the reaction [Benzo(a)pyrene results in decreased sperm motility], in Testis, Spermatozoa (PMID 37579952)
- Benzo(a)pyrene results in increased superoxide anion generation, in Fibroblasts, Cell Line, Transformed, Mitochondria (PMID 28533128)
- Berberine inhibits the reaction [Benzo(a)pyrene results in increased superoxide anion generation], in Fibroblasts, Cell Line, Transformed, Mitochondria (PMID 28533128)
- cyanidin 3-O-glucopyranoside inhibits the reaction [Benzo(a)pyrene results in increased superoxide anion generation], in Fibroblasts, Cell Line, Transformed, Mitochondria (PMID 28533128)
- cyanidin inhibits the reaction [Benzo(a)pyrene results in increased superoxide anion generation], in Fibroblasts, Cell Line, Transformed, Mitochondria (PMID 28533128)
- Benzo(a)pyrene results in decreased superoxide dismutase activity, in Lung (PMID 18057710, 25632966, 26546711)
- Benzo(a)pyrene results in decreased superoxide dismutase activity, in Colon (PMID 31004597)
- Benzo(a)pyrene results in decreased superoxide dismutase activity (PMID 31702096)
- Benzo(a)pyrene results in decreased superoxide dismutase activity, in Osteocytes, Cell Line (PMID 35777681)
- Benzo(a)pyrene results in decreased superoxide dismutase activity, in Stomach (PMID 33663268)
- Benzo(a)pyrene results in increased superoxide dismutase activity, in Plasma (PMID 32417428)
- carvacrol inhibits the reaction [Benzo(a)pyrene results in decreased superoxide dismutase activity], in Lung (PMID 29019276)
- [Curcumin co-treated with Resveratrol] inhibits the reaction [Benzo(a)pyrene results in decreased superoxide dismutase activity], in Lung (PMID 25632966)
- galangin inhibits the reaction [Benzo(a)pyrene results in decreased superoxide dismutase activity], in Stomach (PMID 33663268)
- gingerol inhibits the reaction [Benzo(a)pyrene results in decreased superoxide dismutase activity], in Colon (PMID 31004597)
- hesperetin inhibits the reaction [Benzo(a)pyrene results in decreased superoxide dismutase activity], in Lung (PMID 26546711)
- limonin inhibits the reaction [Benzo(a)pyrene results in decreased superoxide dismutase activity] (PMID 31702096)
- Quercetin inhibits the reaction [Benzo(a)pyrene results in decreased superoxide dismutase activity], in Lung (PMID 18057710)
- Aspirin inhibits the reaction [Benzo(a)pyrene results in decreased swimming behavior] (PMID 34979192)
- Benzo(a)pyrene results in decreased swimming behavior (PMID 34979192)
- Benzo(a)pyrene affects triglyceride metabolic process, in Plasma (PMID 32417428)
- Benzo(a)pyrene affects triglyceride metabolic process, in Serum (PMID 39111554)
- Benzo(a)pyrene affects triglyceride metabolic process, in Liver (PMID 39111554)
- [Benzo(a)pyrene affects triglyceride metabolic process] which results in increased abundance of Triglycerides, in Plasma (PMID 32417428)
- [Benzo(a)pyrene affects triglyceride metabolic process] which results in increased abundance of Triglycerides, in Serum (PMID 39111554)
- [Benzo(a)pyrene affects triglyceride metabolic process] which results in increased abundance of Triglycerides, in Liver (PMID 39111554)
- Benzo(a)pyrene results in decreased vitamin E biosynthetic process, in Lung (PMID 18057710, 26546711)
- hesperetin inhibits the reaction [Benzo(a)pyrene results in decreased vitamin E biosynthetic process], in Lung (PMID 26546711)
- Quercetin inhibits the reaction [Benzo(a)pyrene results in decreased vitamin E biosynthetic process], in Lung (PMID 18057710)
